Malate-aspartate shuttle 1 (Mouse)
Organism: Mus musculus
Type: Gene Ontology causal activity model
wasDerivedFrom: gomodel:R-HSA-9856872[IRI]
Gene products: Got1, Got2, Mdh1, Mdh2, Slc25a11, Slc25a12

Activities:
1. L-malate dehydrogenase (NAD+) activity, enabled by Mdh1 [direct assay: PMID 5770240]
   oxaloacetate(2-) + hydron + NADH(2-) => (S)-malate(2-) + NAD(1-)
   occurs in: cytosol [PMID 5770240]
   part of: malate-aspartate shuttle [PMID 32396938]

2. L-malate dehydrogenase (NAD+) activity, enabled by Mdh2 [direct assay: PMID 5496232]
   (S)-malate(2-) + NAD(1-) => oxaloacetate(2-) + hydron + NADH(2-)
   occurs in: mitochondrial matrix [PMID 5496232]
   part of: malate-aspartate shuttle [PMID 24134846]

3. L-aspartate:2-oxoglutarate transaminase activity, enabled by Got2 [direct assay: PMID 4193185]
   oxaloacetate(2-) => L-aspartate(1-) + 2-oxoglutarate(2-)
   occurs in: mitochondrial matrix [PMID 4193185]
   part of: malate-aspartate shuttle [PMID 34450065]

4. oxoglutarate:malate antiporter activity, enabled by Slc25a11 [mutant phenotype: PMID 35507647]
   (S)-malate(2-) + 2-oxoglutarate(2-) => (S)-malate(2-) + 2-oxoglutarate(2-)
   occurs in: mitochondrial inner membrane [PMID 35507647]
   part of: malate-aspartate shuttle [PMID 31217581]

5. L-aspartate:2-oxoglutarate transaminase activity, enabled by Got1 [direct assay: PMID 4193185]
   L-aspartate(1-) + 2-oxoglutarate(2-) => oxaloacetate(2-) + L-glutamate(1-)
   occurs in: cytosol [PMID 4193185]
   part of: malate-aspartate shuttle [PMID 37813964]

6. aspartate:glutamate, proton antiporter activity, enabled by Slc25a12 [mutant phenotype: PMID 15987682, PMID 17213189]
   L-aspartate(1-) + hydron (located in cytosol) + L-glutamate(1-) => L-aspartate(1-) + hydron (located in mitochondrial matrix) + L-glutamate(1-) (located in mitochondrial matrix)
   occurs in: mitochondrial inner membrane [PMID 15987682]
   part of: malate-aspartate shuttle [PMID 15987682, PMID 17213189, PMID 36967723]
   small-molecule activator (+): calcium(2+) [PMID 17213189]